Arginine and proline metabolism in Mycobacterium tuberculosis
Subsystem of Rienksma2014 - Genome-scale constraint-based metabolic model of M.tuberculosis (BioModels MODEL1411110000), a genome-scale metabolic model of Mycobacterium tuberculosis. It holds 14 reactions and 14 genes.

1. R01086, EC 4.3.2.1
   N-(L-Arginino)succinate => Fumarate + L-Arginine  (cytoplasm)
   Genes: Rv1659

2. R00552, EC 3.5.3.6
   H2O + L-Arginine => NH3 + L-Citrulline  (cytoplasm)
   Genes: Rv1001

3. R01248, EC 1.5.1.2
   H+ + NADH + (S)-1-Pyrroline-5-carboxylate <=> NAD+ + L-Proline  (cytoplasm)
   Genes: Rv0500

4. R01251, EC 1.5.1.2
   H+ + NADPH + (S)-1-Pyrroline-5-carboxylate <=> NADP+ + L-Proline  (cytoplasm)
   Genes: Rv0500

5. R01253, EC 1.5.99.8
   L-Proline + FAD => FADH2 + (S)-1-Pyrroline-5-carboxylate  (cytoplasm)
   Genes: Rv1188

6. R03313, EC 1.2.1.41
   H+ + NADPH + L-Glutamyl 5-phosphate => Orthophosphate + NADP+ + L-Glutamate 5-semialdehyde  (cytoplasm)
   Genes: Rv2427c

7. R00239, EC 2.7.2.11
   ATP + L-Glutamate => ADP + L-Glutamyl 5-phosphate  (cytoplasm)
   Genes: Rv2439c

8. R02283, EC 2.6.1.11
   L-Glutamate + N-Acetyl-L-glutamate 5-semialdehyde => 2-Oxoglutarate + N-Acetylornithine  (cytoplasm)
   Genes: Rv1655

9. R00667, EC 2.6.1.13
   2-Oxoglutarate + L-Ornithine => L-Glutamate + L-Glutamate 5-semialdehyde  (cytoplasm)
   Genes: Rv2321c or Rv2322c

10. R02282, EC 2.3.1.35
   L-Glutamate + N-Acetylornithine <=> L-Ornithine + N-Acetyl-L-glutamate  (cytoplasm)
   Genes: Rv1653

11. R02649, EC 2.7.2.8
   ATP + N-Acetyl-L-glutamate => ADP + N-Acetyl-L-glutamate 5-phosphate  (cytoplasm)
   Genes: Rv1654

12. R03443, EC 1.2.1.38
   H+ + NADPH + N-Acetyl-L-glutamate 5-phosphate => Orthophosphate + NADP+ + N-Acetyl-L-glutamate 5-semialdehyde  (cytoplasm)
   Genes: Rv1652

13. R00259, EC 2.3.1.1
   Acetyl-CoA + L-Glutamate <=> CoA + N-Acetyl-L-glutamate  (cytoplasm)
   Genes: Rv2747

14. R01398, EC 2.1.3.3
   L-Ornithine + Carbamoyl phosphate => Orthophosphate + L-Citrulline  (cytoplasm)
   Genes: Rv1656